ACTL7A: innate immunity interactions
Curated in InnateDB. Organism: Homo sapiens.

- LMNA interacts with ACTL7A (physical association; ACTL7A dna). chromatin immunoprecipitation assay, fibroblast of dermis, dermis, PMID 24782521